Ubr3 (MGI:MGI:1861100)
Organism: Mus musculus
Type: Gene Ontology causal activity model

Annotated activities:
- Ubr3 acts causally upstream of or within suckling behavior [PMID 17462990]
- Ubr3 acts causally upstream of or within olfactory behavior [PMID 17462990]
- Ubr3 acts causally upstream of or within in utero embryonic development [PMID 17462990]
- Ubr3 has protein binding; input Ube2a [PMID 17462990]
- Ubr3 has protein binding; input Ube2b [PMID 17462990]
- Ubr3 has ubiquitin protein ligase activity [PMID 17462990]